Pathway figure: Epigenetic modulation and tumor immune efficacy
Paper: Cold and hot tumors: from molecular mechanisms to targeted therapy. Bo Wu, et al. Signal Transduct Target Ther. 2024;9(NA). PMC11491057, F3
Automatic matches of the figure's words to Homo sapiens gene names (unchecked): EZH2, CD40, CD80, CD86, CCL5, TCF7, MYC, TBX21, HLA-A

Caption: Epigenetic modulation and tumor immune efficacy. DNMT1 and EZH2 play critical roles in DNA and histone methylation, respectively. This epigenetic modification leads to the downregulation of chemokine genes Cxcl9 and Cxcl10, impeding the recruitment of CD8+ T cells. Reduced Cxcl9 secretion by antigen-presenting cells (APCs) following interferon (IFN)-γ exposure is associated with Ccl5 methylation in cancer cells, resulting in diminished CD8+ T cell infiltration. Leukemia inhibitory factor (LIF) promotes the recruitment of EZH2 to the Cxcl9 promoter in tumor-associated macrophages (TAMs), contributing to epigenetic silencing. The formation of immunological synapses and antigen presentation is essential for mounting effective cytotoxic responses against tumors. Nevertheless, epigenetic mechanisms, notably DNA methylation, can silence this process within tumor cells. Methylation of genes in PD-1+CD8+ T cells may induce an exhaustion state, leading to resistance to therapies targeting the PD-1 pathway, such as anti-PD-1 antibodies. In this context, black arrows represent promotion, while red bars symbolize inhibition. This figure was created using Figdraw
